Organism: Salmonella enteritidis PT4 (strain P125109)

Sub-pathway: malonyl-CoA from acetyl-CoA
Step 1 of 1: Acetyl-coenzyme A carboxylase carboxyl transferase subunit alpha, gene accA (SEN0239), UniProt B5R424, EC 2.1.3.15
  N(6)-carboxybiotinyl-L-lysyl-[protein] + acetyl-CoA = N(6)-biotinyl-L-lysyl-[protein] + malonyl-CoA [RHEA:54728]
  Location: Cytoplasm
  Evidence for the pathway: by sequence model
Step 1 of 1: Acetyl-coenzyme A carboxylase carboxyl transferase subunit beta, gene accD (SEN2348), UniProt B5R347, EC 2.1.3.15
  N(6)-carboxybiotinyl-L-lysyl-[protein] + acetyl-CoA = N(6)-biotinyl-L-lysyl-[protein] + malonyl-CoA [RHEA:54728]
  Cofactors: Zn(2+)
  Location: Cytoplasm
  Function: Component of the acetyl coenzyme A carboxylase (ACC) complex. Biotin carboxylase (BC) catalyzes the carboxylation of biotin on its carrier protein (BCCP) and then the CO(2) group is transferred by the transcarboxylase to acetyl-CoA to form malonyl-CoA.
  Evidence for the pathway: by sequence model

Pathway: malonyl-CoA biosynthesis (lipid metabolism) in Salmonella enteritidis PT4 (strain P125109).
